sigA regulon (part 1 of 2)
Bacillus subtilis 168, CoryneRegNet 7

Regulator gene: BSU_25200, RNA polymerase major sigma-43 factor (sigma-A)

Targets (250):
Operon starting at BSU_25510
  - dnaJ (BSU_25460), co-factor of molecular chaperone: site AAAGGAATTGAAAAATCATAATTCAAAATGATACAATCTAATTTATGTGAGAA, experimental (DBTBS), PMID 9023197
  - hrcA (BSU_25490), transcriptional regulator of heat-shock genes: site TGGGTGAGTTATAATTGACATTTTTCTTGTGGTTTGATACTTTTGTTATAGAATTAGCACTCGCTTA, experimental (DBTBS), PMID 1339421, 9023197
  - lepA (BSU_25510), ribosomal elongation factor, GTPase: site ACTTTTCTCTTTCTTGTTTTACATTGAATCTTTACAATCCTATTGATATAATCTAAGCTAGTGTATTTTG, experimental (DBTBS), PMID 9371469
Operon starting at BSU_12920
  - dppA (BSU_12920), D-alanyl-aminopeptidase: site TTCCCAGTTATATTGCATTTTTCCTCTTTTTTTAATATAATTTGTTAGAATATTCATAATTTAGT, experimental (DBTBS), PMID 1766371
Operon starting at BSU_11330
  - fabHA (BSU_11330), beta-ketoacyl-acyl carrier protein synthase III 1: site AATATATTGCCATGTGAAAAAAAATAGGATAGAATTAGTACCTGATACTAATAA, experimental (DBTBS), PMID 12737802
Operon starting at BSU_15880
  - fapR (BSU_15880), transcription factor controlling fatty acid and phospholipid metabolism (FapR-malonyl-Coa): site ATCGTTGCATTCCAATCTATGAAATTATATACTACTATTAGTACCTAGTCTTAATTGTCCGGA, experimental (DBTBS), PMID 16932747
- fbp (BSU_40190), fructose-1,6-bisphosphatase: site GTTTTAATTGTCTCTAAAAGCAGTTATGCGGTACTATCATATAAAGGTCCA, experimental (DBTBS), PMID 9696785
Operon starting at BSU_01630
  - feuA (BSU_01630), ferri-bacillibactin-binding lipoprotein: site GGAATTTGTCCATGGTGTTATATCTGTTCATTCTCTATAATTCCAATTGATAA, experimental (DBTBS), PMID 14563870
Operon starting at BSU_15280
  - ftsA (BSU_15280), cell-division protein essential for Z-ring assembly: site CAATAAGTTTAGCTTTTCTGGGAGTCCATCTTGGTGTAGACTTGTATTTAGCAGGTATATTCGCAT and AAGCCACATTCATTGTATTGTTGTTCCGCAAATAATAGAATAGAAATGATCGAAATGTGAGGAGG, experimental (DBTBS), PMID 1569582, 10878122
- ftsH (BSU_00690), ATP-dependent cytoplasmic membrane protease: site ATTGTTTGTATTGGAATGATTTTCTATGGTACTATTGAACATAGTTGTG, experimental (DBTBS), PMID 7608085
- fur (BSU_23520), transcriptional regulator for iron transport and metabolism: site TATAGTTGGAACTCTGCGCGTATTTTGTTATAATGAGTCATGGAATGC, experimental (DBTBS), PMID 12029044
Operon starting at BSU_29020
  - gapB (BSU_29020), glyceraldehyde-3-phosphate dehydrogenase (NADP-dependent, gluconeogenesis): site TTATCAATATGTACTGGCGAATTTGTTTTAATGTGTTATACTAATTTTAGATAGTAAC, experimental (DBTBS), PMID 15720552
  - speD (BSU_29010), S-adenosylmethionine decarboxylase: site GCACCTTGCAAATTAGACTTAAACACAGTATACTATTTTTCGTGAA, experimental (DBTBS), PMID 10844697
- gabR (BSU_03890), transcriptional regulator (GntR/MocR family) with PLP binding site (GabR-GABA-PLP aldimine): site TCGGTATTTTCTTATCATTCTGACTTCTCTTTGGTATGATGAAAAGTACCA, experimental (DBTBS), PMID 12123465
Operon starting at BSU_03900
  - gabT (BSU_03900), 4-aminobutyrate aminotransferase: site TTGGTACTTTTCATCATACCAAAGAGAAGTCAGAATGATAAGAAAATACCGACAGGG, experimental (DBTBS), PMID 12123465
- galE (BSU_38860), UDP-glucose 4-epimerase: site AAATGGATGTGGACCGGTTCTAAACACTATATAATGAAAACAGGTCATT, experimental (DBTBS), PMID 9555917
Operon starting at BSU_35690
  - ggaA (BSU_35690), pseudo: site TGATGATTTACATTTTTAAAGAGCCTTAACTTTTATAGGAACATATGCTATTATTGTTTATTATTAATGGAACGTAAAAAATATG, experimental (DBTBS), PMID 16735734
Operon starting at BSU_17450
  - glnR (BSU_17450), transcriptional regulator (nitrogen metabolism): site TCCTTACATCGTATTGACACATAATATAACATCACCTATAATGAAACTAAGTTAAGAAAAGGAGGA, experimental (DBTBS), PMID 2906311
Operon starting at BSU_09280
  - glpF (BSU_09280), glycerol permease: site GACGGAAAGTGATTGACACCGCTTTCATGCACTGATACAATTGCACTAGGTTAATACATTGTGAT, experimental (DBTBS), PMID 2127799
Operon starting at BSU_02140
  - glpQ (BSU_24180), glycerophosphodiester phosphodiesterase (exolytic cleavage of individual teichoic acid monomer units): site AATAGTTTTCCAACACGCCGTTTACATCCGTTTTTTATTATGAAAGACAGGTAGTG, experimental (DBTBS), PMID 10913081
  - glpT (BSU_02140), sn-glycerol-3-phosphate permease: site GAAAATTACCCGTTTACATTCGCTCCGGACTATGATAATTTAAGAAAGCGCTATCATGATAAG, experimental (DBTBS), PMID 8012593
Operon starting at BSU_18450
  - gltA (BSU_18450), glutamate synthase (large subunit, NADP-dependent): site CTAAATTATATATTGTTTATATCGTTTTGAAAACCTACAATGATTATAGAGTTGTTAGATTTTAT, experimental (DBTBS), PMID 2548995, 9023181
- gltR (BSU_26670), transcriptional regulator (LysR family): site TCTAAGCTTTAGTTTACATGAAGCTCTGCTATCATATATAATTCAAAATTAAGATGGAA, experimental (DBTBS), PMID 9023181
- gltC (BSU_18460), transcriptional regulator (LysR family) (GltC-glutamate): site TCATTGTAGGTTTTCAAAACGATATAAACAATATATAATTTAGATCAAAAGAATCTCAAAATG, experimental (DBTBS), PMID 2548995
Operon starting at BSU_00920
  - gltX (BSU_00920), glutamyl-tRNA synthetase: site GGCTAACTTGTTTTGATGCCGGGTCTATTTGGTGGTAGAATAGATTCATACATTTTTGCCTGA, experimental (DBTBS), PMID 7510287
- glyA (BSU_36900), serine hydroxymethyltransferase: site ATCTTTTACATCGGCCTTAAAAACCATGTACAATAGTGATGGTAAA, experimental (DBTBS), PMID 11591660
Operon starting at BSU_40050
  - gntR (BSU_40050), transcriptional regulator (GntR-gluconate): site ATGAAAGTGTTTGCATAAAAGAAATATTCACGTTATCATACTTGTATACAAGTATACTCCTTG, experimental (DBTBS), PMID 2419835
  - gntZ (BSU_40080), 6-phosphogluconate dehydrogenase (NAD+-dependent): site CGTTGCTGGACTGGGATTCATTTTATTGTTAAGTTTAGTTGTATGAAATTAAGAAGGAGCTGTAACAC, experimental (DBTBS), PMID 2419835
Operon starting at BSU_06020
  - groES (BSU_06020), chaperonin small subunit: site CTTATCACTTGAAATTGGAAGGGAGATTCTTTATTATAAGAATTGTGTTAGCACTCTTTAG, experimental (DBTBS), PMID 1350776
- gtaB (BSU_35670), UTP-glucose-1-phosphate uridylyltransferase: site AAAGCTTGTTTAAAAATGGTTTATCCGATATCATAAAAATGTGTAAA, experimental (DBTBS), PMID 8320212
- guaA (BSU_06360), GMP synthetase: site AGAAGATGGTCTTGACCGCTTATCGACGTGTTGTTAGAATTAGTGAATATTATCGGAGTCTGGG, experimental (DBTBS), PMID 1312531
- gudB (BSU_22960), cryptic glutamate dehydrogenase (active after removal of a 9 bp insert): site TTTATTCTATGCACAGATCATATGAAGGTGTATACTATTCTCTGAAAGGG, experimental (DBTBS), PMID 9829940
Operon starting at BSU_06150
  - gutB (BSU_06150), glucitol (sorbitol) dehydrogenase: site GCAGGAAAGGCTGTTGAACGTGTTAAAAAGCAGATAAAATGGGGGCAGTAACAGAGAAAACAAA, experimental (DBTBS), PMID 8195086
- gyrA (BSU_00070), DNA gyrase (subunit A): site AGCAATTTAATGTGTATAATCATAAGTTTATTGATATAATGGAGAATAGTGAAATCGTATTGAA, experimental (DBTBS), PMID 2987848
- hbs (BSU_22790), non-specific DNA-binding protein HBsu: site AATGCTTGATATGGCTTTTTATATGTGTTACTCTACATACAGAAATTCTTCACTTTGT and TAAATCCTTGACGAGCAAGGGATTGACGCTTTAAAATGCTTGATATGGCTTTT, experimental (DBTBS), PMID 1902464, 1382620, 10231583
- hemZ (BSU_09840), coproporphyrinogen III oxidase: site CCGGATTGATTTTAGCAGTTTATTTCTGTACACTAAAGAAAGTTTT, experimental (DBTBS), PMID 10498703
- htpG (BSU_39820), class III heat-shock protein (ATP-dependent molecular chaperone HSP90): site ATCTAATTGACAATTGTCATCTTATGTGATAAATAGATGCTGAAAA, experimental (DBTBS), PMID 9150201
- htrA (BSU_12900), membrane bound serine protease Do, quality control protease and chaperone (heat-shock protein): site TAATCTTTTCATTTTTATCCCACAGTTTTTGTTTATGATAAACTCAAGTCA, experimental (DBTBS), PMID 10692364
Operon starting at BSU_39340
  - hutP (BSU_39340), transcriptional antiterminator: site AAAAAACCTTTTGACTTCTGCTGCTGAACCAATTAATATAATACTCAGTTAATAGTTATCAGA, experimental (DBTBS), PMID 8071225
Operon starting at BSU_28310
  - ilvB (BSU_28310), acetohydroxy-acid synthase (large subunit): site AAAAAATGCTGTTGACACTGCGTCCAAAGCGGCGTAATATGAGTTCAACAAAAGATAAATGCAA, experimental (DBTBS), PMID 1577690
Operon starting at BSU_28870
  - infC (BSU_28870), initiation factor IF-3: site CTTGACTAAAGATCCGGTATTGTGTAGAATAGTTATTGA, experimental (DBTBS), PMID 17289755
Operon starting at BSU_39770
  - iolR (BSU_39770), transcriptional regulator of the iol operon (DeoR family): site CTATTGATTAACTTTTGGTTTTTATTATATATTTATGTTACGTA, experimental (DBTBS), PMID 9226270
- ispA (BSU_13190), intracellular serine protease: site CAAATGGCTCTGTCCGAGCGCTTGCTTTTTTCATATAATATGAGGCAACACCCTTGA, experimental (DBTBS), PMID 3087947
Operon starting at BSU_22120
  - kdgR (BSU_22120), transcriptional repressor of the Kdg operon (KdgR-galacturonate): site AAAAAACTCTTCCCAAATTTTAAAATTATGGTATTCTTTTGTTGTAAC, experimental (DBTBS), PMID 9846747
- kinC (BSU_14490), two-component sensor potassium-responsive histidine kinase regulating cannibalism and biofilm formation: site TACATATTTTACTCAATTATTTGTCGAAGAATGGTACAATAAGTAGAGAAACACAAGCGGCAGG, experimental (DBTBS), PMID 8002614, 8002615
- licR (BSU_38600), transcriptional activator of the lichenan operon: site GTTCATTGACTTGCCATTCTCTCCATTATAGAATTTATATAC, experimental (DBTBS), PMID 8990303
Operon starting at BSU_02680
  - lmrA (BSU_02680), transcriptional repressor of lmrAB and yxaGH operons (flavonoid and antibiotic resistance): site CAATGAATTTTTCTTGACAATTGATGATTGAATCAAGATAATAGACCAGTCACTAT, experimental (DBTBS), PMID 12499232
- maeN (BSU_31580), Na+/malate symporter: site TTAAAAAAATATGAAGTGTTAACGCTTTCTTGTAGACTGTAACAAACAATAC, experimental (DBTBS), PMID 12949159
Operon starting at BSU_08180
  - malA (BSU_08180), 6-phospho-alpha-glucosidase: site AACGTGTTACGGGACGAGCTATCTCATGGTATAAATGGAATTGTAAA, experimental (DBTBS), PMID 11489864
Operon starting at BSU_11300
  - med (BSU_11300), positive regulator of comK: site AGTGGAAAAGACAATTTTCATCAATTTTCGACAAATATTAAGAAAAACCTT and AGTGGAAAAGACAATTTTCATCAATTTTCGACAAATATTAAGAAAAACCTT, experimental (DBTBS), PMID 9335269
Operon starting at BSU_30830
  - menB (BSU_30800), dihydroxynapthoic acid synthetase: site ACTCATTCACATAGAGAATAAAAGGAGGTCATCATATGGCTGAATGGAAAACAAAACGGACATA, experimental (DBTBS), PMID 1629163
  - menE (BSU_30790), O-succinylbenzoic acid-CoA ligase: site GCTGTTTTCTTTTCAATACAGACATTTTACCTCGGAGATGATGACATGCTGACAGAACAGCCCAAC, experimental (DBTBS), PMID 1629163
  - menF (BSU_30830), menaquinone-specific isochorismate synthase: site GCTTGTTTCTTTTTCATTTCTGAAATTAGGTTTATAATAGGTAAGGCAGGCCATTTGGACTG, experimental (DBTBS), PMID 8550504
- mrgA (BSU_32990), metalloregulation DNA-binding stress protein: site CTAAATTATAATTATTATAATTTAGTATTGATTTTTATTTAGTATATGATATAATTAAGTCAAC, experimental (DBTBS), PMID 14563870
- mtrA (BSU_07340), methylthioribose permease: site CATTCACTTTGCTTTTAGCGGGGCATATGTGCTAGAATCGAAATTAAATGTATTC, experimental (DBTBS), PMID 2123343
- nadE (BSU_03130), ammonium-dependent NAD+ synthetase: site TCTCTTGTTCACAGTGAATGAAGACCTGTGCTATATTTAATAGGGA, experimental (DBTBS), PMID 9271869
Operon starting at BSU_37280
  - narG (BSU_37280), nitrate reductase (alpha subunit): site AGTGTGTGACATAGTTCACAAGGAAACACGCTGTCTCTGTTTATAGTGAACTTAGCATCACCTGACT, experimental (DBTBS), PMID 8846791, 16428414
Operon starting at BSU_27880
  - nifS (BSU_27880), desulfurase involved in iron-sulfur clusters for NAD biosynthesis: site TTACACCTGTCTTGACACCTATATTTACACAAGGATAAAATAAACTCAAGAGTTTTTTATGGAGA, experimental (DBTBS), PMID 8444804
Operon starting at BSU_16590
  - nusA (BSU_16600), transcription translation coupling factor involved in Rho-dependent transcription termination: site GCGTATATCCATTTGCAATAAAAATATGGTTATGGTATAGTTTTATTGGAAATGCTAACGATTA, experimental (DBTBS), PMID 8491709
Operon starting at BSU_13530
  - ogt (BSU_13540), O6-alkylguanine DNA alkyltransferase: site GGGGAACTGGACTTGGGCTTATGGTAAGCTATAAAATTATTGAAGAACATCAAGGCGAG, experimental (DBTBS), PMID 2506524
Operon starting at BSU_02980
  - opuAA (BSU_02980), L-proline betaine and betonicine ABC transporter (ATP-binding protein): site GATGTTTATAAAGAAATGGTACAGAATAAAAGAGAATATGCTGTTTGT and AATATGCTGTTTGTGTGGGAAGTTACATAAATGTTACGGTAATAAAGATTGC, experimental (DBTBS), PMID 7622480
- opuE (BSU_06660), proline transporter: site CGCTTGAATGGCCGGGAATACTTTGTTAGGTTAAGTTACCAAG, experimental (DBTBS), PMID 11902719, 9701821
Operon starting at BSU_00740
  - pabB (BSU_00740), 4-amino-4-deoxychorismate synthase (para-aminobenzoate synthase): site GAAATTCACTTTTTTCACTAACAACATTGCTTTACAATTAAAAACAAGTA, experimental (DBTBS), PMID 9084182
- pbpF (BSU_10110), penicillin-binding protein 2C (1F class) required for spore germination: site GCCACCTCCTGCTTGCTAGTATATCAAAACAATGGTATAAGTTTCTATTGGCGAGTGCTTCGAAC, experimental (DBTBS), PMID 8335642
Operon starting at BSU_14580
  - pdhA (BSU_14580), pyruvate dehydrogenase (E1 alpha subunit): site AAGGTTTTGGCAAACTGGGGATCGGCTAAAATATAATACGACTTACTGCTGATACTTTAGGGTACCCTAAGTTTGT, experimental (DBTBS), PMID 11976308, 1697575
  - pdhC (BSU_14600), pyruvate dehydrogenase (dihydrolipoamide acetyltransferase E2 subunit): site AGACGTTCTTGAAACAGCAAGAAAAGTGCTTGAATTTTAATCAAACTGCATAATCGAGAGGGAAGATGAACGTTTTCC, experimental (DBTBS), PMID 11976308, 1697575
- perR (BSU_08730), transcriptional regulator (Fur family): site ATCAATTGACAAATTATCGTAGAAAGAGTTACACTAATTATAAACA, experimental (DBTBS), PMID 12029044
Operon starting at BSU_33950
  - pgk (BSU_33930), phosphoglycerate kinase: site AAAGGACCTGACTTGGTTCTTTCGAATAGAAGCGCTATAATGAAAGCGGACAAGGGAA, experimental (DBTBS), PMID 11489127
  - cggR (BSU_33950), transcriptional regulator of gapA: site CTTAACAGTTGAATAAACAATTCCACCCTGTTAAAATAATTAAAGAAAGCAGAAAT, experimental (DBTBS), PMID 11489127
- phoA (BSU_09410), alkaline phosphatase A: site TTGTTTACATGATCAACAGCCGCATTTAACAAAGTTTCCCTAACATGATAAACGGAATACATTAAAGGAG, experimental (DBTBS), PMID 8113174
Operon starting at BSU_25830
  - phrE (BSU_25840), regulator peptide of the activity of phosphatase RapE; skin element: site GTTAGGAGGCAACCTTTTCGATTATAATGGGAAAATAGAGG, experimental (DBTBS), PMID 11466295
- ppiB (BSU_23360), peptidyl-prolyl isomerase: site AGCCGCGACAAGGAGAGACAGGCTATAACCTATACATAATCTCCTTTGAAAATTAAAATAAAGA, experimental (DBTBS), PMID 8022278
Operon starting at BSU_02270
  - pssA (BSU_02270), phosphatidylserine synthase: site GCGTCTTGTCCTTTTTATGCGGGGGGATAAAATAGTAAGGAACATG and CATTTTTCAAAAGGTAACAAATGTTGTATAATAATAGAATTTGAA, experimental (DBTBS), PMID 14762009
Operon starting at BSU_13890
  - ptsH (BSU_13900), histidine-containing phosphocarrier protein of the phosphotransferase system (PTS) (HPr protein): site TGTTGTTATTGAAAAATGAATATCCGCTATGCTACAATACAGCTTGGAAATT, experimental (DBTBS), PMID 11902727
  - ptsG (BSU_13890), phosphotransferase system (PTS) glucose-specific enzyme IICBA component: site TGCTTGTCAGATGACAAGTACGGTTGTATGATATAATATTGTGAAG, experimental (DBTBS), PMID 11902727
- pucH (BSU_32410), allantoinase: site TTGCTGATGTAATACGATCATAGTAGCAGTAAACTGTTGAAAAT, experimental (DBTBS), PMID 12029039
- purA (BSU_40420), adenylosuccinate synthetase: site CGGATTTACAATTGACTTTCTGTTTCTTCACTGATAAACTTGATTTGTTTGAATAGAATCGTTT, experimental (DBTBS), PMID 1312531
- purT (BSU_02230), phosphoribosylglycinamide formyltransferase 2: site AAAAATTTATTTTTCAAATATTTCAGTTATAATGGTTTGGAA, experimental (DBTBS), PMID 7496533
Operon starting at BSU_15470
  - pyrR (BSU_15470), transcriptional attenuator and uracil phosphoribosyltransferase activity: site ACGGTTGACAGAGGGTTTCTTTTCTGAAATAATAAACGAAGCTG, experimental (DBTBS), PMID 1709162
Operon starting at BSU_22560
  - qcrA (BSU_22560), menaquinol:cytochrome c oxidoreductase (iron-sulfur subunit): site TATATTGACCTTGCTGAGAGATTCATATATTATGAGGGTGTCTAG, experimental (DBTBS), PMID 7592464
Operon starting at BSU_12430
  - rapA (BSU_12430), response regulator aspartate phosphatase: site TGCGGTTATTTTGCGTTCTTCTTTTTCTTGTAAATATGATAAAATATGACATATCTCGGGTAATTCAAA, experimental (DBTBS), PMID 1378051, 11535782
- rapB (BSU_36690), response regulator aspartate phosphatase: site TTGTAAGAAAATTTAATTCCAAAGCCATACATTATGATAAAATATAACCAATTA, experimental (DBTBS), PMID 11535782
Operon starting at BSU_03770
  - rapC (BSU_03770), response regulator aspartate phosphatase: site GGGTTGGGACGGCCTATAAACATGATAAAATATGACATAA, experimental (DBTBS), PMID 10464187
- rapD (BSU_36380), response regulator aspartate phosphatase: site CTGTCAATGAGAGCCGTCAAAAGTTATGATATGATAATTATAGATTT, experimental (DBTBS), PMID 9636707, 11535782
Operon starting at BSU_35910
  - rbsR (BSU_35910), ribose operon repressor (LacI family, D-ribose): site TTTGATATTTTTATTGCTAACTTCGGATTGTTCATGATAATCTATCTATGTAAACGGTTACATAAAC, experimental (DBTBS), PMID 7511775
- recA (BSU_16940), multifunctional SOS repair factor: site TTCGCTTTTTTCTTGGCAAATCCCTTCAAACAGGGTATAGTATATGTAGTGGTAACATAAAGGAG, experimental (DBTBS), PMID 7690748
Operon starting at BSU_23150
  - resA (BSU_23150), extracytoplasmic thioredoxin involved in cytochrome c maturation (lipoprotein): site CTTCAAAAAGTAAGAAATGTGAAATGAACGTGCAATGATATAATTGAATGGATCT, experimental (DBTBS), PMID 8631715
  - resD (BSU_23120), two-component response regulator (ResD / ResE): site ACACAGTTCTCAAACTTTCTCACGATTTGATAAAATGAAAGTAACAGA, experimental (DBTBS), PMID 8631715
- rpmH (BSU_41060), ribosomal protein L34: site ACTAGTGAAGTTGACAATGAATAGGTAACGCAAATATAATAAGTAAGACTGTCTTTAACAGCTATTCCTCGA and AAATAAGGTTTCGAAAGTTGAAAAGGTATGGTATCCTATTATGGTTGCAAG, experimental (DBTBS), PMID 2987848
- rocR (BSU_40350), transcriptional regulator (NtrC/NifA family): site AAAATTCTTTTGCATATCCTCTCCGTTTTTTTATAAAATAGAAGCAATA, experimental (DBTBS), PMID 7540694
- rpoB (BSU_01070), RNA polymerase (beta subunit): site AAAGTTTGACTCGGTATTTTAACTATGTTAATATTGTAAAATGCC, experimental (DBTBS), PMID 7657605
Operon starting at BSU_37170
  - rpoE (BSU_37160), RNA polymerase (delta subunit) and transcriptional repressor: site ATTAACGCTGTTAAGGGTAGCATATTCTGTTTTATTTTGTTTATAATGAGAGGTATGGTTTGTA, experimental (DBTBS), PMID 10336502
Operon starting at BSU_34450
  - sacB (BSU_34450), levansucrase; levanase (moonlighting): site ATAGACCAGTTGCAATCCAAACGAGAGTCTAATAGAATGAGGTCGAAAAGTAAAT, experimental (DBTBS), PMID 2428811, 3118760
Operon starting at BSU_38050
  - sacP (BSU_38050), phosphotransferase system (PTS) sucrose-specific enzyme IIBC component: site AAAAATAGTTGACGAAAACGCTATCATGATTTATGATGAAAGCGTATTCTT, experimental (DBTBS), PMID 8702561
Operon starting at BSU_37350
  - sboA (BSU_37350), subtilosin A: site AATATATGTATTGAATTAGTAATTTGATAGTTTTAAGATAAAAGTACAAC, experimental (DBTBS), PMID 10572140
- sda (BSU_25690), check point factor coupling initiation of sporulation and replication initiation: site AGAACGATTGTTCTTATATGCATTTCATGGTAGATTAAAGATAACTT, experimental (DBTBS), PMID 11207367
Operon starting at BSU_28450
  - sdhC (BSU_28450), succinate dehydrogenase (cytochrome b558 subunit): site CGCGTTTTCTTGACGCCCTTTTGAGGGAGGAGTAAAATGAAATTGTCAATAAATCTTAATAA, experimental (DBTBS), PMID 2495271
Operon starting at BSU_35300
  - secA (BSU_35300), translocase binding subunit (ATPase): site CAAATTCTTTGGAAATAACAAAAGGTATGATATGATAATGAGAGGTATACATG, experimental (DBTBS), PMID 9882663
Operon starting at BSU_16180
  - sigD (BSU_16470), RNA polymerase sigma-28 factor (sigma-D): site ATATTCGAACTGTTAAACAAGGTGAAAAAACGATTTAATTAAGGTATTAGG, experimental (DBTBS), PMID 9335309
  - flgB (BSU_16180), flagellar component of cell-proximal portion of basal-body rod: site CGAACTTCATAGACTTTATGCCTGTTATTTCTTACAATAAGCATATA, experimental (DBTBS), PMID 10940026, 9657996
- sigH (BSU_00980), RNA polymerase sigma-30 factor (sigma(H)): site TAGATTAAGTTGACGCTTTTTTGCCCAATACTGTATAATATTTCTATCTACGTGCGCCGGGGG, experimental (DBTBS), PMID 1898930
Operon starting at BSU_09520
  - sigM (BSU_09520), RNA polymerase ECF (extracytoplasmic function)-type sigma factor (sigma(M)): site CTCCGCACTATCTTTTGCGGCCATTTTTGGGTACTATATAGTAATGG, experimental (DBTBS), PMID 10216858
Operon starting at BSU_23100
  - sigX (BSU_23100), RNA polymerase ECF(extracytoplasmic function)-type sigma factor sigma(X): site TTCCCTTCCAAATTCCAGTTACTCGTAATATAGTTGTAATGTAA, experimental (DBTBS), PMID 9139908, 9636707
Operon starting at BSU_24600
  - sinI (BSU_24600), antagonist of SinR: site ACCATTCGACATCATTCTCGTTTTTTTTGAGAAAATACGATTATAATAAAGGTATATTGG and TGGCAAATGACTTCCAGAGACTAATGAAGCATACAATAAGTCATGG, experimental (DBTBS), PMID 3125149, 11751836
  - sinR (BSU_24610), master regulator of biofilm formation: site AGCCAGAAGTCATACCGTAAATCCTTTCTGAATGTGCTATAATATCACAAGGAAGGTGAT, experimental (DBTBS), PMID 3125149, 11751836
Operon starting at BSU_27930
  - spo0B (BSU_27930), sporulation initiation phosphotransferase: site GGAAAAACAATTGTTTTTCTAACAAAGCCTTCTCTGTTATAATTCATAATACACACTTATACAGACT, experimental (DBTBS), PMID 2537815
- spo0F (BSU_37130), two-component response regulator of sporulation initiation: site GAAAATGCTCAGAAAATGTCGTAAAGTAGACTATTATAATTAAAGGAAATAGGAAAATCAAACA, experimental (DBTBS), PMID 2457578, 2430944
- spoIIE (BSU_00640), SpoIIAA-phosphate serine phosphatase: site TTACCTTCTTTTGACAAAATCCTATCTGTGCTTTCGCTATAATGACAGGCAACGAATATAACAGGTG, experimental (DBTBS), PMID 1556084, 2832371
- spoIIIE (BSU_16800), spore DNA directional translocase (motor ATPase): site CCAACCCTTTTTTAAGGGCAAAATATGCTATAATAGGGGAATCC, experimental (DBTBS), PMID 2507870
Operon starting at BSU_03480
  - srfAA (BSU_03480), surfactin synthetase: site CCATTTTTCGGTGATAAAAACATTTTTTTCATTTAAACTGAACGGTAGAAAGATAAAAAATAT, experimental (DBTBS), PMID 1715856
Operon starting at BSU_35740
  - tagD (BSU_35740), glycerol-3-phosphate cytidylyltransferase: site AGTACTTAACCTTTTTTAGGCGGTATGCTATAATTAATGATCAGTG, experimental (DBTBS), PMID 7581998
Operon starting at BSU_37560
  - thrZ (BSU_37560), threonyl-tRNA synthetase: site CTGATTGCGCTTTGTGGGAATATATAGTAAGATATAAA, experimental (DBTBS), PMID 1379177
Operon starting at BSU_07800
  - treP (BSU_07800), phosphotransferase system (PTS) trehalose-specific enzyme IIBC component: site GTGTTGACTACCTGTATATACAGGAATACAATATGATTATAA, experimental (DBTBS), PMID 8755887
Operon starting at BSU_22680
  - trpE (BSU_22680), anthranilate synthase: site CCGATTTATCATTGACAAAAAATACTGAATTGTAATACGATAAGAACAGCTTAGA, experimental (DBTBS), PMID 6436812, 2422155
- trxA (BSU_28500), thioredoxin: site AAAATAGCGTGAACGAATGGGAGATGCTATACTAAAAATCATCATTTCACATTGGAG, experimental (DBTBS), PMID 9537387
- tyrS (BSU_29670), tyrosyl-tRNA synthetase: site AGGCGGCGTTGACACAGGATTTTATTTATGTTAAAAATGATATAGCTTCATATGAAAAGGT, experimental (DBTBS), PMID 1735721
Operon starting at BSU_36660
  - ureA (BSU_36660), urease (gamma subunit): site TTCTTTGAATTAATAGGCCTCTTCTATATAATGATGACATAAGTTG, experimental (DBTBS), PMID 9287005
- veg (BSU_00440), hypothetical protein: site AAATTTTATTTGACAAAAATGGGCTCGTGTTGTACAATAAATGTAGTGAGGTGGATGCAATG, experimental (DBTBS), PMID 1310745, 6820069, 6181373, 12761295
Operon starting at BSU_39230
  - wapA (BSU_39230), cell wall-associated tRNA nuclease precursor; intercellular growth inhibitor: site AAATATTGTAATGATATTTCAGTCTAGTTAAGATTATTGAGTAA, experimental (DBTBS), PMID 9537385
Operon starting at BSU_22070
  - xpt (BSU_22070), xanthine phosphoribosyltransferase: site CAGCCTATGCAAGAGATTAGAATCTTGATATAATTTATTACAATA, experimental (DBTBS), PMID 9098051
Operon starting at BSU_17600
  - xylA (BSU_17600), xylose isomerase: site CTAAAAAAAATATTGAAAATACTGACGAGGTTATATAAGATGAAAATAAGTTAGTTTGTTTA, experimental (DBTBS), PMID 2454911
- xynP (BSU_17570), H+-xyloside symporter: site CTGAAAAAGATGTTGAAAAAGTCGAAAGGATTTTATAATATTAAGTCAAGTTAGTTTG, experimental (DBTBS), PMID 9973552
- ydfK (BSU_05450), putative integral inner membrane protein: site TCCCTTGACTCTCTACTAACTAGAGGGTTTATTTTTTATGCAGGA, experimental (DBTBS), PMID 10200972
Operon starting at BSU_12300
  - uxaC (BSU_12300), galacturonate isomerase: site GAGATTGATCCCAAAGGAATATAAAGGTAAAATAAAAACAAATCAAAA, experimental (DBTBS), PMID 9882655
Operon starting at BSU_13320
  - ykoL (BSU_13330), hypothetical protein: site ATTCATACCACGTTCATTTAAAAAGAGTATCTTTTGTATAGGAT, experimental (DBTBS), PMID 10671441
Operon starting at BSU_17930
  - yneI (BSU_17940), putative response regulator (CheY homolog): site TCGTACTACTACTAATCCTTTTGTTTTTGGTACAATAAGACTATTAT, experimental (DBTBS), PMID 10781554
  - yneJ (BSU_17950), putative integral inner membrane protein: site TCAAAATGGTTTTTTTTATTGTTTTGGAGTATAGTATATAGTATCAA, experimental (DBTBS), PMID 10781554
  - ccdA (BSU_17930), cytochrome c-type biogenesis protein CcdA; thiol-disulfide oxido-reductase: site TCAAATGAGAAGGAGTATAATGTCTCAATGTCAAATTAAATTATATAAG, experimental (DBTBS), PMID 10781554
